# GXYLT1
Type: protein
Organism: Homo sapiens
Identifier: Q4G148
Protein name: Glucoside xylosyltransferase 1

Targets:
- GXYLT1 up-regulates NOTCH2 by binding. PMID 22117070
- GXYLT1 up-regulates NOTCH1 by glycosylation. PMID 22117070